centrosomal protein CEP68
KEGG ortholog K16764
Symbol: CEP68

Functional classification
* KEGG Orthology (KO) > Brite Hierarchies > Protein families: genetic information processing > Chromosome and associated proteins
* Chromosome and associated proteins > Eukaryotic type > Centrosome formation proteins > Other centrosome associated proteins

Genes in model organisms
* Homo sapiens (human): CEP68
* Mus musculus (house mouse): Cep68
* Rattus norvegicus (rat): Cep68
* Danio rerio (zebrafish): cep68

References
* Graser S et al. Cep68 and Cep215 (Cdk5rap2) are required for centrosome cohesion. J Cell Sci 120:4321-31 (2007) PMID:18042621
